COX17 (COX17 cytochrome c oxidase assembly homolog (S. cerevisiae))
Signalling relations curated in SPIKE. Organism: Homo sapiens.

Interacts with: TP53 (IP) [PMID 16169070, 16713569]; RIF1 (Y2H) [PMID 17145710]; SUMO2 (Y2H) [PMID 17145710]; KATNAL1 (IP) [PMID 16189514]; LRIF1 (Y2H) [PMID 16169070]; EEF1A1 (IP) [PMID 16169070]; CCR5 (Y2H) [PMID 17145710]; UNC119 (IP) [PMID 16169070]; ERG28 (IP) [PMID 16169070]; COPS6 (IP) [PMID 16169070]; PPBP (IP) [PMID 16169070]